The possible FDNCR1-miR-204-TGFBR1 pathway in porcine preadipocyte differentiation
TGF-β1-Mediated FDNCR1 Regulates Porcine Preadipocyte Differentiation via the TGF-β Signaling Pathway. Zhe Zhang, et al. Animals (Basel). 2020 Aug;10(8):1399. PMC7459525, F6

Model of the possible FDNCR1-miR-204-TGFBR1 pathway in porcine preadipocyte differentiation.

Automatic matches of the figure's words to Homo sapiens gene names (unchecked): TGFBR1, SMAD2, SMAD3
Automatic matches of the figure's words to Mus musculus gene names (unchecked): Tgfbr1, Smad2, Smad3
